# Caur_1779 - Chloroflexia

Organism: Chloroflexia
Source: RegPrecise 3
Regulator type: Transcription factor
Genomes: Chloroflexus aggregans DSM 9485 (4 genes); Chloroflexus sp. Y-400-fl (3 genes)
Most common sites: TGTTCGTTTTAAAAGAACA, TGTTCTTTTAAAACGAACA, CGTTCTTCTTAGTAGAACG, CGTTCTACTAAGAAGAACG

Regulated gene orthologs, most conserved first:
- Caur_1779 (Putative transcriptional regulator of NADH dehydrogenase, LysR family): 2 of 2 genomes (Cagg_2888, Chy400_1926)
- nuoL (NADH-quinone oxidoreductase): 2 of 2 genomes (Cagg_2889, Chy400_1925)
- PF10070 (Hypothetical transmembrane protein coupled to NADH-ubiquinone oxidoreductase): 2 of 2 genomes (Cagg_2891, Chy400_1924)

Biological process: Energy metabolism
Regulator family: LysR
